Organism: Homo sapiens

Ligands in cell-cell communication lists:
- FLRT2 (Leucine-rich repeat transmembrane protein FLRT2): listed by CellChatDB v2, CellPhoneDB v5, ConnectomeDB2025, ICELLNET v2, NicheNet v1, OmniPath ligrecextra; ADGRL signalling; cell-cell contact; Signaling by Fibronectin; ligand-receptor; Adhesion GPCR; predicted; PMID 25728924, 34022279, 27091502, 35907405, 29100073, 31354411, 22405201, 30477585
- FLRT3 (Leucine-rich repeat transmembrane protein FLRT3): listed by CellChatDB v2, CellPhoneDB v5, ConnectomeDB2025, ICELLNET v2, NicheNet v1, OmniPath ligrecextra; ADGRL signalling; cell-cell contact; Signaling by Fibronectin; ligand-receptor; Adhesion GPCR; predicted; PMID 25728924, 34022279, 27091502, 35907405, 29100073, 31354411, 22405201, 30477585, 36746957, 26235030
- FLRT1 (Leucine-rich repeat transmembrane protein FLRT1): listed by CellChatDB v2, CellPhoneDB v5, ConnectomeDB2025, ICELLNET v2, OmniPath ligrecextra; ADGRL signalling; cell-cell contact; Signaling by Fibronectin; ligand-receptor; Adhesion GPCR; inferred from the human pair; PMID 25728924, 34022279, 27091502, 35907405, 29100073, 31354411, 22405201
- TENM2 (Teneurin-2): listed by CellChatDB v2, CellPhoneDB v5, ConnectomeDB2025, ICELLNET v2, OmniPath ligrecextra; ADGRL signalling; cell-cell contact; Signaling by Teneurin; ligand-receptor; Adhesion GPCR; PMID 25728924, 34022279, 27091502, 35907405, 29100073, 31354411, 24273166, 32358586, 36746957
- TENM4 (Teneurin-4): listed by CellChatDB v2, CellPhoneDB v5, ConnectomeDB2025, ICELLNET v2, OmniPath ligrecextra; ADGRL signalling; cell-cell contact; Signaling by Teneurin; ligand-receptor; Adhesion GPCR; inferred from the human pair; PMID 25728924, 34022279, 27091502, 35907405, 29100073, 31354411, 24273166
- TENM1 (Teneurin-1): listed by CellChatDB v2, CellPhoneDB v5, ICELLNET v2, OmniPath ligrecextra; ADGRL signalling; cell-cell contact; Signaling by Teneurin; ligand-receptor; Adhesion GPCR; PMID 25728924, 34022279, 27091502, 35907405, 29100073, 31354411, 24273166
- TENM3 (Teneurin-3): listed by CellChatDB v2, CellPhoneDB v5, ICELLNET v2, OmniPath ligrecextra; ADGRL signalling; cell-cell contact; Signaling by Teneurin; ligand-receptor; Adhesion GPCR; PMID 25728924, 34022279, 27091502, 35907405, 29100073, 31354411, 24273166
- TENM3+FLRT1: listed by CellChatDB v2, CellPhoneDB v5; ADGRL signalling; cell-cell contact; Signaling by Fibronectin; ligand-receptor; PMID 25728924, 34022279, 27091502, 35907405
- TENM3+FLRT3: listed by CellChatDB v2, CellPhoneDB v5; ADGRL signalling; cell-cell contact; Signaling by Fibronectin; ligand-receptor; PMID 25728924, 34022279, 27091502, 35907405
- UNC5A (Netrin receptor UNC5A): listed by CellChatDB v2, CellPhoneDB v5; ADGRL signalling; cell-cell contact; receptor-receptor; PMID 25728924, 34022279, 27091502, 35907405
- Glycerol: listed by MetaLinksDB; metabolite binding; score 927
- Sulfate: listed by MetaLinksDB; metabolite binding; score 927
- UNC5D+FLRT2: listed by ICELLNET v2; Cell adhesion: Adhesion GPCR; PMID 27091502

Receptor: ADGRL3
Protein name: Adhesion G protein-coupled receptor L3